Reaction: H2O + N-Acetyl-Ala-Ala-Lys-p-nitrophenylalanyl-amide <-> p-Nitrophenylalanylamide + N-Acetyl-Ala-Ala-Lys (SABIO-RK)

Penicillium janthinellum: penicillopepsin (EC 3.4.23.20), pepA (P78735). Source: Penicillopepsin-JT2, a recombinant enzyme from Penicillium janthinellum and the contribution of a hydrogen bond in subsite S3 to k(cat) (PMID 10850809).
  N-Acetyl-Ala-Ala-Lys-p-nitrophenylalanyl-amide + H2O => N-Acetyl-Ala-Ala-Lys + p-Nitrophenylalanylamide; rate law Michaelis-Menten; recombinant; pH 5, 24.95 °C; concentration(unknown compound) 0.0005 to 0.3 mg/ml, Km(N-Acetyl-Ala-Ala-Lys-p-nitrophenylalanyl-amide) 0.0005 M, kcat 0.36 s^-1
  N-Acetyl-Ala-Ala-Lys-p-nitrophenylalanyl-amide + H2O => N-Acetyl-Ala-Ala-Lys + p-Nitrophenylalanylamide
  H2O + N-Acetyl-Ala-Ala-Lys-p-nitrophenylalanyl-amide => N-Acetyl-Ala-Ala-Lys + p-Nitrophenylalanylamide